ndufa9a (ZFIN:ZDB-GENE-050320-20)
Organism: Danio rerio
Type: Gene Ontology causal activity model

Annotated activities:
- ndufa9a acts causally upstream of or within response to hypoxia [PMID 15994372]